Pathway figure: Hox Genes and Regional Patterning of the Vertebrate Body Plan.
Paper: Hox Genes and Regional Patterning of the Vertebrate Body Plan. Moises Mallo, et al. Dev Biol. ;344(1):7-15. PMC2909379, Fig. 3
Text mining of the figure suggests these Homo sapiens genes: CDX2, HOXC13, HOXB8

Caption: Axial skeleton of new born mice upon partial loss-of-function of Cdx genes and upon precocious HoxPG13 expression (A–E) and schematic representation of positive and negative regulators of axial extension before and after the trunk-tail transition (F). A, Cdx loss-of-function mutations (loss of one allele of Cdx2 and of both alleles of Cdx4) arrest axial extension prematurely. B, Wild type. C, Gain of function of the central Hox gene Hoxb8 partially rescues axial extension in Cdx mutants. D, Hoxc13 early gain of function leads to posterior axial truncation. E, Posterior activation of the canonical Wnt pathway by Lef1 constitutive expression partially rescues axial elongation in Cdx mutants. The posterior axial skeleton of new borns is shown with anterior on the left. See text for more details. F, Schematic representation of axial extension of trunk and tail between early somite stage (E8.0, X axis) and the end of posterior extension by tissue addition (E13.5). Shown are positive (“Central” Hox genes, and Cdx genes), and negative (HoxPG13) regulators of axial extension, and some of the effectors of axial growth between developmental stages E8.0 and E13.5. Expression levels (not to scale) are schematically indicated in the Y dimension. In green, growth stimulatory central Hox and Cdx expression, with Wnt signaling (blue) and RA clearance (orange) showing a parallel course. In red, growth inhibitory HoxPG13 expression. Decrease of axial growth stimulation and increase of inhibition correspond to the trunk-tail transition (around E10.5).
